References for The Calcium-dependent Chloride Channel (Ca-ClC) Family (TC 1.A.17) (part 2 of 2)

Lim, N.K., A.K. Lam, and R. Dutzler. (2016). Independent activation of ion conduction pores in the double-barreled calcium-activated chloride channel TMEM16A. J Gen Physiol 148: 375-392.
Lin J., Jiang Y., Li L., Liu Y., Tang H. and Jiang D. (2015). TMEM16A mediates the hypersecretion of mucus induced by Interleukin-13. Exp Cell Res. 334(2):260-9.
Lin, B., S. Wang, Y. Yao, Y. Shen, and H. Yang. (2021). Comprehensive co-expression analysis reveals TMC8 as a prognostic immune-associated gene in head and neck squamous cancer. Oncol Lett 22: 498.
Liu J., Liu Y., Ren Y., Kang L. and Zhang L. (2014). Transmembrane protein with unknown function 16A overexpression promotes glioma formation through the nuclear factor-kappaB signaling pathway. Mol Med Rep. 9(3):1068-74.
Liu, S., S. Wang, L. Zou, J. Li, C. Song, J. Chen, Q. Hu, L. Liu, P. Huang, and W. Xiong. (2019). TMC1 is an essential component of a leak channel that modulates tonotopy and excitability of auditory hair cells in mice. Elife 8:.
Liu, X., J. Wang, and L. Sun. (2018). Structure of the hyperosmolality-gated calcium-permeable channel OSCA1.2. Nat Commun 9: 5060.
Loewen, M.E. and G.W. Forsyth. (2005). Structure and function of CLCA proteins. Physiol. Rev. 85: 1061-1092.
Lowry, A.J., P. Liang, M. Song, Y. Wan, Z.M. Pei, H. Yang, and Y. Zhang. (2024). TMEM16 and OSCA/TMEM63 proteins share a conserved potential to permeate ions and phospholipids. Elife 13:.
Lowry, A.J., P. Liang, Y.C.S. Wan, Z.M. Pei, H. Yang, and Y. Zhang. (2024). TMEM16 and TMEM63/OSCA proteins share a conserved potential to permeate ions and phospholipids. bioRxiv.
Lu, P., Q. Ding, S. Ding, Y. Fan, X. Li, D. Tian, and M. Liu. (2017). Transmembrane channel-like protein 8 as a potential biomarker for poor prognosis of hepatocellular carcinoma. Mol Clin Oncol 7: 244-248.
Luo, Q., N. Xu, and X. Tan. (2025). [Transmembrane protein 16A--a new target for the treatment of airway inflammatory diseases]. Lin Chuang Er Bi Yan Hou Tou Jing Wai Ke Za Zhi 39: 590-596.
Luo, S., H. Wang, L. Bai, Y. Chen, S. Chen, K. Gao, H. Wang, S. Wu, H. Song, K. Ma, M. Liu, F. Yao, Y. Fang, and Q. Xiao. (2021). Activation of TMEM16A Ca-activated Cl channels by ROCK1/moesin promotes breast cancer metastasis. J Adv Res 33: 253-264.
Lv, M., G. You, J. Wang, Q. Fu, A. Gupta, J. Li, and J. Sun. (2019). Identification of a novel ANO5 missense mutation in a Chinese family with familial florid osseous dysplasia. J Hum Genet 64: 599-607.
Lv, X.F., Y.J. Zhang, X. Liu, H.Q. Zheng, C.Z. Liu, X.L. Zeng, X.Y. Li, X.C. Lin, C.X. Lin, M.M. Ma, F.R. Zhang, J.Y. Shang, J.G. Zhou, S.J. Liang, and Y.Y. Guan. (2020). TMEM16A ameliorates vascular remodeling by suppressing autophagy via inhibiting Bcl-2-p62 complex formation. Theranostics 10: 3980-3993.
Maeda, R., K.S. Kindt, W. Mo, C.P. Morgan, T. Erickson, H. Zhao, R. Clemens-Grisham, P.G. Barr-Gillespie, and T. Nicolson. (2014). Tip-link protein protocadherin 15 interacts with transmembrane channel-like proteins TMC1 and TMC2. Proc. Natl. Acad. Sci. USA 111: 12907-12912.
Makabe, A., Y. Kawashima, Y. Sakamaki, A. Maruyama, T. Fujikawa, T. Ito, K. Kurima, A.J. Griffith, and T. Tsutsumi. (2020). Systemic Fluorescent Gentamicin Enters Neonatal Mouse Hair Cells Predominantly Through Sensory Mechanoelectrical Transduction Channels. J Assoc Res Otolaryngol. [Epub: Ahead of Print]
Mancina, R.M., P. Dongiovanni, S. Petta, P. Pingitore, M. Meroni, R. Rametta, J. Borén, T. Montalcini, A. Pujia, O. Wiklund, G. Hindy, R. Spagnuolo, B.M. Motta, R.M. Pipitone, A. Craxì, S. Fargion, V. Nobili, P. Käkelä, V. Kärjä, V. Männistö, J. Pihlajamäki, D.F. Reilly, J. Castro-Perez, J. Kozlitina, L. Valenti, and S. Romeo. (2016). The MBOAT7-TMC4 Variant rs641738 Increases Risk of Nonalcoholic Fatty Liver Disease in Individuals of European Descent. Gastroenterology. [Epub: Ahead of Print]
Manji, S.S., K.A. Miller, L.H. Williams, and H.H. Dahl. (2012). Identification of three novel hearing loss mouse strains with mutations in the Tmc1 gene. Am J Pathol 180: 1560-1569.
Martins, J.R., D. Faria, P. Kongsuphol, B. Reisch, R. Schreiber, and K. Kunzelmann. (2011). Anoctamin 6 is an essential component of the outwardly rectifying chloride channel. Proc. Natl. Acad. Sci. USA 108: 18168-18172.
Mata-Daboin, A., T.A.C. Garrud, C. Fernandez-Pena, D. Peixoto-Neves, M.D. Leo, A.K. Bernardelli, P. Singh, K.U. Malik, and J.H. Jaggar. (2023). Vasodilators activate the anion channel TMEM16A in endothelial cells to reduce blood pressure. Sci Signal 16: eadh9399.
Maurya, D.K. and A. Menini. (2014). Developmental expression of the calcium-activated chloride channels TMEM16A and TMEM16B in the mouse olfactory epithelium. Dev Neurobiol 74: 657-675.
Mazzone, A., S.J. Gibbons, S.T. Eisenman, P.R. Strege, T. Zheng, M. D''Amato, T. Ordog, M.E. Fernandez-Zapico, and G. Farrugia. (2019). Direct repression of anoctamin 1 ( ANO1) gene transcription by Gli proteins. FASEB J. fj201802373R. [Epub: Ahead of Print]
Medrano-Soto, A., G. Moreno-Hagelsieb, D. McLaughlin, Z.S. Ye, K.J. Hendargo, and M.H. Saier, Jr. (2018). Bioinformatic characterization of the Anoctamin Superfamily of Ca2+-activated ion channels and lipid scramblases. PLoS One 13: e0192851.
Meyer, C.G., N.M. Gasmelseed, A. Mergani, M.M. Magzoub, B. Muntau, T. Thye, and R.D. Horstmann. (2005). Novel TMC1 structural and splice variants associated with congenital nonsyndromic deafness in a Sudanese pedigree. Hum Mutat 25: 100.
Milenkovic, V.M., M. Brockmann, H. Stöhr, B.H. Weber, and O. Strauss. (2010). Evolution and functional divergence of the anoctamin family of membrane proteins. BMC Evol Biol 10: 319.
Miyauchi, T., T. Nomura, S. Suzuki, M. Takeda, S. Shinkuma, K. Arita, Y. Fujita, and H. Shimizu. (2016). Genetic analysis of a novel splice-site mutation in TMC8 reveals the in vivo importance of the transmembrane channel-like domain of TMC8. Br J Dermatol. [Epub: Ahead of Print]
Mohanakumar, S., J. Majgaard, N. Telinius, N. Katballe, E. Pahle, V.E. Hjortdal, and D.M.B. Boedtkjer. (2018). Spontaneous and α-adrenoceptor-induced contractility in human collecting lymphatic vessels require chloride. Am. J. Physiol. Heart Circ Physiol. [Epub: Ahead of Print]
Mroz, M.S. and S.J. Keely. (2012). Epidermal growth factor chronically upregulates Ca2+-dependent Cl- conductance and TMEM16A expression in intestinal epithelial cells. J. Physiol. 590: 1907-1920.
Nakanishi H., Kurima K., Kawashima Y. and Griffith AJ. (2014). Mutations of TMC1 cause deafness by disrupting mechanoelectrical transduction. Auris Nasus Larynx. 41(5):399-408.
Nguyen, D.M. and T.Y. Chen. (2022). Structure and Function of Calcium-Activated Chloride Channels and Phospholipid Scramblases in the TMEM16 Family. Handb Exp Pharmacol. [Epub: Ahead of Print]
Nguyen, D.M., H.C. Kwon, and T.Y. Chen. (2021). Divalent Cation Modulation of Ion Permeation in TMEM16 Proteins. Int J Mol Sci 22:.
Ni, Y.L., A.S. Kuan, and T.Y. Chen. (2014). Activation and inhibition of TMEM16A calcium-activated chloride channels. PLoS One 9: e86734.
Ning, N., D. Luo, W. Xia, G. Mou, J. Zhao, J. Zhang, C. Li, H. Wang, and J. Li. (2023). Dysregulation of TMEM16A impairs oviductal transport of embryos. Am. J. Physiol. Cell Physiol. 325: C623-C632.
Nist-Lund, C.A., B. Pan, A. Patterson, Y. Asai, T. Chen, W. Zhou, H. Zhu, S. Romero, J. Resnik, D.B. Polley, G.S. Géléoc, and J.R. Holt. (2019). Improved TMC1 gene therapy restores hearing and balance in mice with genetic inner ear disorders. Nat Commun 10: 236.
Oh, U. and J. Jung. (2016). Cellular functions of TMEM16/anoctamin. Pflugers Arch 468: 443-453.
Ohba, C., M. Kato, N. Takahashi, H. Osaka, T. Shiihara, J. Tohyama, S. Nabatame, J. Azuma, Y. Fujii, M. Hara, R. Tsurusawa, T. Inoue, R. Ogata, Y. Watanabe, N. Togashi, H. Kodera, M. Nakashima, Y. Tsurusaki, N. Miyake, F. Tanaka, H. Saitsu, and N. Matsumoto. (2015). De novo KCNT1 mutations in early-onset epileptic encephalopathy. Epilepsia 56: e121-128.
Orphal, M., A. Gillespie, K. Böhme, J. Subrova, A. Eisenreich, and R. Kreutz. (2020). TMEM63C, a Potential Novel Target for Albuminuria Development, Is Regulated by MicroRNA-564 and Transforming Growth Factor beta in Human Renal Cells. Kidney Blood Press Res 45: 850-862.
Ortega-Alonso, A., J. Ekelund, A.P. Sarin, J. Miettunen, J. Veijola, M.R. Järvelin, and W. Hennah. (2017). Genome-Wide Association Study of Psychosis Proneness in the Finnish Population. Schizophr Bull 43: 1304-1314.
Ousingsawat, J., J.R. Martins, R. Schreiber, J.R. Rock, B.D. Harfe, and K. Kunzelmann. (2009). Loss of TMEM16A causes a defect in epithelial Ca2+-dependent chloride transport. J. Biol. Chem. 284: 28698-28703.
Ousingsawat, J., K. Talbi, H. Gómez-Martín, A. Koy, A. Fernández-Jaén, H. Tekgül, E. Serdaroğlu, R. Schreiber, J.D. Ortigoza-Escobar, and K. Kunzelmann. (2024). Broadening the clinical spectrum: molecular mechanisms and new phenotypes of ANO3-dystonia. Brain 147: 1982-1995.
Pacentine, I.V. and T. Nicolson. (2019). Subunits of the mechano-electrical transduction channel, Tmc1/2b, require Tmie to localize in zebrafish sensory hair cells. PLoS Genet 15: e1007635.
Pan, B., G.S. Géléoc, Y. Asai, G.C. Horwitz, K. Kurima, K. Ishikawa, Y. Kawashima, A.J. Griffith, and J.R. Holt. (2013). TMC1 and TMC2 Are Components of the Mechanotransduction Channel in Hair Cells of the Mammalian Inner Ear. Neuron. 79: 504-515.
Pan, B., N. Akyuz, X.P. Liu, Y. Asai, C. Nist-Lund, K. Kurima, B.H. Derfler, B. György, W. Limapichat, S. Walujkar, L.N. Wimalasena, M. Sotomayor, D.P. Corey, and J.R. Holt. (2018). TMC1 Forms the Pore of Mechanosensory Transduction Channels in Vertebrate Inner Ear Hair Cells. Neuron. 99: 736-753.e6.
Pang C., Yuan H., Ren S., Chen Y., An H. and Zhan Y. (201). TMEM16A/B associated CaCC: structural and functional insights. Protein Pept Lett. 21(1):94-9.
Pang, C.L., H.B. Yuan, T.G. Cao, J.G. Su, Y.F. Chen, H. Liu, H. Yu, H.L. Zhang, Y. Zhan, H.L. An, and Y.B. Han. (2015). Molecular simulation assisted identification of Ca2+ binding residues in TMEM16A. J Comput Aided Mol Des. [Epub: Ahead of Print]
Park, S.H., Y. Lee, H. Jeon, J. Park, J. Kim, M. Kang, and W. Namkung. (2024). Anticancer Effect of Hemin through ANO1 Inhibition in Human Prostate Cancer Cells. Int J Mol Sci 25:.
Paulino, C., V. Kalienkova, A.K.M. Lam, Y. Neldner, and R. Dutzler. (2017). Activation mechanism of the calcium-activated chloride channel TMEM16A revealed by cryo-EM. Nature. [Epub: Ahead of Print]
Paulino, C., Y. Neldner, A.K. Lam, V. Kalienkova, J.D. Brunner, S. Schenck, and R. Dutzler. (2017). Structural basis for anion conduction in the calcium-activated chloride channel TMEM16A. Elife 6:.
Peters CJ., Yu H., Tien J., Jan YN., Li M. and Jan LY. (2015). Four basic residues critical for the ion selectivity and pore blocker sensitivity of TMEM16A calcium-activated chloride channels. Proc Natl Acad Sci U S A. 112(11):3547-52.
Peters, C.J., J.M. Gilchrist, J. Tien, N.P. Bethel, L. Qi, T. Chen, L. Wang, Y.N. Jan, M. Grabe, and L.Y. Jan. (2018). The Sixth Transmembrane Segment Is a Major Gating Component of the TMEM16A Calcium-Activated Chloride Channel. Neuron. [Epub: Ahead of Print]
Piechowicz, K.A., E.C. Truong, K.M. Javed, R.R. Chaney, J.Y. Wu, P.W. Phuan, A.S. Verkman, and M.O. Anderson. (2016). Synthesis and evaluation of 5,6-disubstituted thiopyrimidine aryl aminothiazoles as inhibitors of the calcium-activated chloride channel TMEM16A/Ano1. J Enzyme Inhib Med Chem 1-7. [Epub: Ahead of Print]
Planells-Cases, R. and T.J. Jentsch. (2009). Chloride channelopathies. Biochim. Biophys. Acta. [Epub: Ahead of Print]
Qian, F., X. Jiang, R. Chai, and D. Liu. (2022). The Roles of Solute Carriers in Auditory Function. Front Genet 13: 823049.
Qin, Y., Y. Jiang, A.S. Sheikh, S. Shen, J. Liu, and D. Jiang. (2016). Interleukin-13 stimulates MUC5AC expression via a STAT6-TMEM16A-ERK1/2 pathway in human airway epithelial cells. Int Immunopharmacol 40: 106-114.
Qiu, X. and U. Müller. (2018). Mechanically Gated Ion Channels in Mammalian Hair Cells. Front Cell Neurosci 12: 100.
Raghavan, S., M.A. Brishti, A. Bernardelli, A. Mata-Daboin, J.H. Jaggar, and M.D. Leo. (2024). Extracellular glucose and dysfunctional insulin receptor signaling independently upregulate arterial smooth muscle TMEM16A expression. Am. J. Physiol. Cell Physiol. 326: C1237-C1247.
Reichhart, N., S. Schöberl, S. Keckeis, A.S. Alfaar, C. Roubeix, M. Cordes, S. Crespo-Garcia, A. Haeckel, N. Kociok, R. Föckler, G. Fels, A. Mataruga, R. Rauh, V.M. Milenkovic, K. Zühlke, E. Klussmann, E. Schellenberger, and O. Strauß. (2019). Anoctamin-4 is a bona fide Ca-dependent non-selective cation channel. Sci Rep 9: 2257.
Reichhart, N., V.M. Milenkovic, C.H. Wetzel, and O. Strauß. (2021). Prediction of Functional Consequences of Missense Mutations in ANO4 Gene. Int J Mol Sci 22:.
Reid, A.R., P.D. Côté, and J.J. McDougall. (2022). Long-Term Blockade of Nociceptive Na1.7 Channels Is Analgesic in Rat Models of Knee Arthritis. Biomolecules 12:.
Rivera-Iñiguez, I., A. Panduro, S. Roman, and K. González-Aldaco. (2022). What do we know about nutrient-based strategies targeting molecular mechanisms associated with obesity-related fatty liver disease? Ann Hepatol 28: 100874. [Epub: Ahead of Print]
Saberiyan, M., R. Mirfakhraie, D. Gholami, L. Dehdehi, and H. Teimori. (2020). Investigating the regulatory function of the ANO1-AS2 on the ANO1 gene in infertile men with asthenozoospermia and terato-asthenozoospermia. Exp Mol Pathol 117: 104528.
Salzer, I. and S. Boehm. (2019). Calcium-activated chloride channels: Potential targets for antinociceptive therapy. Int J Biochem. Cell Biol. 111: 37-41.
Sam George, S. and A.J. Ricci. (2025). Auditory Hair Cell Mechanotransduction Channels Dynamically Shape the Mechanical Properties of Their Membrane Environment. Adv Sci (Weinh) e08268. [Epub: Ahead of Print]
Sangkhawasi, M., W. Pitaktrakul, R. Khumjiang, Y. Shigeta, C. Muanprasat, K. Hengphasatporn, and T. Rungrotmongkol. (2025). Identification of novel TMEM16A blockers through integrated virtual screening, molecular dynamics, and experimental studies. Sci Rep 15: 15065.
Schenk, L.K., B. Buchholz, S.F. Henke, U. Michgehl, C. Daniel, K. Amann, K. Kunzelmann, and H.J. Pavenstädt. (2018). Nephron-specific knockout of TMEM16A leads to reduced number of glomeruli and albuminuria. Am. J. Physiol. Renal Physiol. [Epub: Ahead of Print]
Schenk, L.K., U. Schulze, S. Henke, T. Weide, and H. Pavenstädt. (2016). TMEM16F Regulates Baseline Phosphatidylserine Exposure and Cell Viability in Human Embryonic Kidney Cells. Cell Physiol Biochem 38: 2452-2463.
Scherzer, S., S. Huang, A. Iosip, I. Kreuzer, K. Yokawa, K.A.S. Al-Rasheid, M. Heckmann, and R. Hedrich. (2022). Ether anesthetics prevents touch-induced trigger hair calcium-electrical signals excite the Venus flytrap. Sci Rep 12: 2851.
Schmaier, A.A., P.F. Anderson, S.M. Chen, E. El-Darzi, I. Aivasovsky, M.P. Kaushik, K.D. Sack, H.C. Hartzell, S.M. Parikh, R. Flaumenhaft, and S. Schulman. (2023). TMEM16E regulates endothelial cell procoagulant activity and thrombosis. J Clin Invest. [Epub: Ahead of Print]
Schreiber, R., I. Uliyakina, P. Kongsuphol, R. Warth, M. Mirza, J.R. Martins, and K. Kunzelmann. (2010). Expression and function of epithelial anoctamins. J. Biol. Chem. 285: 7838-7845.
Schreiber, R., J. Ousingsawat, and K. Kunzelmann. (2024). The anoctamins: Structure and function. Cell Calcium 120: 102885.
Scudieri, P., E. Sondo, L. Ferrera, and L.J. Galietta. (2012). The anoctamin family: TMEM16A and TMEM16B as calcium-activated chloride channels. Exp Physiol 97: 177-183.
Scudieri, P., I. Musante, A. Gianotti, O. Moran, and L.J. Galietta. (2016). Intermolecular Interactions in the TMEM16A Dimer Controlling Channel Activity. Sci Rep 6: 38788.
Segawa, K., J. Suzuki, and S. Nagata. (2011). Constitutive exposure of phosphatidylserine on viable cells. Proc. Natl. Acad. Sci. USA 108: 19246-19251.
Shen, D.Y., F. Pan, Z.C. Yang, H.L. Song, T.T. Zou, J. Xiong, K. Li, P. Li, N. Hu, and D.D. Xue. (2022). Identification of novel saltiness-enhancing peptides from yeast extract and their mechanism of action for transmembrane channel-like 4 (TMC4) protein through experimental and integrated computational modeling. Food Chem 388: 132993. [Epub: Ahead of Print]
Shimizu, T., T. Iehara, K. Sato, T. Fujii, H. Sakai, and Y. Okada. (2013). TMEM16F is a component of a Ca2+-activated Cl- channel but not a volume-sensitive outwardly rectifying Cl- channel. Am. J. Physiol. Cell Physiol. 304: C748-759.
Shin, D.H., M. Kim, Y. Kim, I. Jun, J. Jung, J.H. Nam, M.H. Cheng, and M.G. Lee. (2020). Bicarbonate permeation through anion channels: its role in health and disease. Pflugers Arch. [Epub: Ahead of Print]
Shiwarski, D.J., C. Shao, A. Bill, J. Kim, D. Xiao, C.A. Bertrand, R.S. Seethala, D. Sano, J.N. Myers, P. Ha, J. Grandis, L.A. Gaither, M.A. Puthenveedu, and U. Duvvuri. (2014). To "Grow" or "Go": TMEM16A Expression as a Switch between Tumor Growth and Metastasis in SCCHN. Clin Cancer Res 20: 4673-4688.
Sirianant L., Ousingsawat J., Tian Y., Schreiber R. and Kunzelmann K. (2014). TMC8 (EVER2) attenuates intracellular signaling by Zn2+ and Ca2+ and suppresses activation of Cl- currents. Cell Signal. 26(12):2826-33.
Smith, C.J., J.D. Watson, W.C. Spencer, T. O'Brien, B. Cha, A. Albeg, M. Treinin, and D.M. Miller, 3rd. (2010). Time-lapse imaging and cell-specific expression profiling reveal dynamic branching and molecular determinants of a multi-dendritic nociceptor in C. elegans. Dev Biol 345: 18-33.
Smith, E.T., I. Pacentine, A. Shipman, M. Hill, and T. Nicolson. (2020). Disruption of genes in zebrafish reveals subunit requirements in subtypes of inner ear hair cells. J. Neurosci. [Epub: Ahead of Print]
Soler, D.C., A. Ballesteros, A.E. Sloan, T.S. McCormick, and R. Stepanyan. (2023). Multiple plasma membrane reporters discern LHFPL5 region that blocks trafficking to the plasma membrane. Sci Rep 13: 2528.
Soler, D.C., M. Manikandan, S.R. Gopal, A.E. Sloan, T.S. McCormick, and R. Stepanyan. (2019). An uncharacterized region within the N-terminus of mouse TMC1 precludes trafficking to plasma membrane in a heterologous cell line. Sci Rep 9: 15263.
Song, J., Y. Tang, X. Luo, X. Shi, F. Song, and L. Ran. (2021). Pan-Cancer Analysis Reveals the Signature of TMC Family of Genes as a Promising Biomarker for Prognosis and Immunotherapeutic Response. Front Immunol 12: 715508.
Sookoian, S., D. Flichman, M.E. Garaycoechea, C. Gazzi, J.S. Martino, G.O. Castaño, and C.J. Pirola. (2018). Lack of evidence supporting a role of TMC4-rs641738 missense variant-MBOAT7- intergenic downstream variant-in the Susceptibility to Nonalcoholic Fatty Liver Disease. Sci Rep 8: 5097.
Spalthoff, C. and M.C. Göpfert. (2016). Sensing pH with TMCs. Neuron. 91: 6-8.
Stoehr, R., O. Wendler, J. Giedl, N.T. Gaisa, G. Richter, V. Campean, M. Burger, B. Wullich, S. Bertz, and A. Hartmann. (2021). Risk of penile tumor development in Caucasian individuals is independent of the coding variant rs7208422 in the TMC8 (EVER2) gene. Mol Clin Oncol 15: 267.
Sui, J., C. Zhang, X. Fang, J. Wang, Y. Li, J. Wang, L. Wang, J. Dong, Z. Zhou, C. Li, J. Chen, T. Ma, and D. Chen. (2020). Dual role of Ca-activated Cl channel transmembrane member 16A in lipopolysaccharide-induced intestinal epithelial barrier dysfunction in vitro. Cell Death Dis 11: 404.
Suzuki T., Suzuki J. and Nagata S. (2014). Functional swapping between transmembrane proteins TMEM16A and TMEM16F. J Biol Chem. 289(11):7438-47.
Suzuki, J., M. Umeda, P.J. Sims, and S. Nagata. (2010). Calcium-dependent phospholipid scrambling by TMEM16F. Nature 468: 834-838.
Suzuki, J., T. Fujii, T. Imao, K. Ishihara, H. Kuba, and S. Nagata. (2013). Calcium-dependent Phospholipid Scramblase Activity of TMEM16 Protein Family Members. J. Biol. Chem. 288: 13305-13316.
Tábara, L.C., F. Al-Salmi, R. Maroofian, A.M. Al-Futaisi, F. Al-Murshedi, J. Kennedy, J.O. Day, T. Courtin, A. Al-Khayat, H. Galedari, N. Mazaheri, M. Protasoni, M. Johnson, J.S. Leslie, C.G. Salter, L.E. Rawlins, J. Fasham, A. Al-Maawali, N. Voutsina, P. Charles, L. Harrold, B. Keren, E.R.S. Kunji, B. Vona, G. Jelodar, A. Sedaghat, G. Shariati, H. Houlden, A.H. Crosby, J. Prudent, and E.L. Baple. (2022). TMEM63C mutations cause mitochondrial morphology defects and underlie hereditary spastic paraplegia. Brain. [Epub: Ahead of Print]
Tang, W., Z. Shi, Y. Zhu, Z. Shan, A. Jiang, A. Wang, M. Chen, Y. Bao, G. Ju, W. Xu, and J. Wang. (2023). Comprehensive analysis of the prognosis and immune infiltration of TMC family members in renal clear cell carcinoma. Sci Rep 13: 11668.
Tang, Z.Q., L. Shi, and J. Xiong. (2022). Progress of solute carrier SLC family in nonalcoholic fatty liver disease. Yi Chuan 44: 881-898.
Tembo, M., R.E. Bainbridge, C. Lara-Santos, K.M. Komondor, G.J. Daskivich, J.D. Durrant, J.C. Rosenbaum, and A.E. Carlson. (2022). Phosphate position is key in mediating transmembrane ion channel TMEM16A-phosphatidylinositol 4,5-bisphosphate interaction. J. Biol. Chem. 102264. [Epub: Ahead of Print]
Thomas, M., M. Simms, and P. N''Gouemo. (2022). Activation of Calcium-Activated Chloride Channels Suppresses Inherited Seizure Susceptibility in Genetically Epilepsy-Prone Rats. Biomedicines 10:.
Tien, J., H.Y. Lee, D.L. Minor, Jr, Y.N. Jan, and L.Y. Jan. (2013). Identification of a dimerization domain in the TMEM16A calcium-activated chloride channel (CaCC). Proc. Natl. Acad. Sci. USA 110: 6352-6357.
Truong, E.C., P.W. Phuan, A.L. Reggi, L. Ferrera, L.J.V. Galietta, S.E. Levy, A.C. Moises, O. Cil, E. Diez-Cecilia, S. Lee, A.S. Verkman, and M.O. Anderson. (2017). Substituted 2-acylamino-cycloalkylthiophene-3-carboxylic acid arylamides as inhibitors of the calcium-activated chloride channel transmembrane protein 16A (TMEM16A). J Med Chem. [Epub: Ahead of Print]
Truong, J.K., J. Li, Q. Li, K. Pachura, A. Rao, S. Gumber, C.D. Fuchs, A.P. Feranchak, S.J. Karpen, M. Trauner, and P.A. Dawson. (2023). Active enterohepatic cycling is not required for the choleretic actions of 24-norUrsodeoxycholic acid in mice. JCI Insight 8:.
Tsuji, T., J. Cheng, T. Tatematsu, A. Ebata, H. Kamikawa, A. Fujita, S. Gyobu, K. Segawa, H. Arai, T. Taguchi, S. Nagata, and T. Fujimoto. (2019). Predominant localization of phosphatidylserine at the cytoplasmic leaflet of the ER, and its TMEM16K-dependent redistribution. Proc. Natl. Acad. Sci. USA 116: 13368-13373.
Vaché, C., D. Baux, J. Bianchi, C. Baudoin, V. Faugère, C. Francannet, M. Koenig, V. Kalatzis, and A.F. Roux. (2021). Reclassification of a TMC1 synonymous substitution as a variant disrupting splicing regulatory elements associated with recessive hearing loss. Eur J Hum Genet. [Epub: Ahead of Print]
Vetro, A., C. Pelorosso, S. Balestrini, A. Masi, S. Hambleton, E. Argilli, V. Conti, S. Giubbolini, R. Barrick, G. Bergant, K. Writzl, E.K. Bijlsma, T. Brunet, P. Cacheiro, D. Mei, A. Devlin, M.J.V. Hoffer, K. Machol, G. Mannaioni, M. Sakamoto, M.P. Menezes, T. Courtin, E. Sherr, R. Parra, R. Richardson, T. Roscioli, M. Scala, C. von Stülpnagel, D. Smedley, , , A. Torella, J. Tohyama, R. Koichihara, K. Hamada, K. Ogata, T. Suzuki, A. Sugie, J.J. van der Smagt, K. van Gassen, S. Valence, E. Vittery, S. Malone, M. Kato, N. Matsumoto, G.M. Ratto, and R. Guerrini. (2023). Stretch-activated ion channel TMEM63B associates with developmental and epileptic encephalopathies and progressive neurodegeneration. Am J Hum Genet. [Epub: Ahead of Print]
Wang Y., Alam T., Hill-Harfe K., Lopez AJ., Leung CK., Iribarne D., Bruggeman B., Miyamoto MM., Harfe BD. and Choe KP. (2013). Phylogenetic, expression, and functional analyses of anoctamin homologs in Caenorhabditis elegans. Am J Physiol Regul Integr Comp Physiol. 305(11):R1376-89.
Wang, H., K. Wu, J. Guan, J. Yang, L. Xie, F. Xiong, L. Lan, D. Wang, and Q. Wang. (2018). Identification of four TMC1 variations in different Chinese families with hereditary hearing loss. Mol Genet Genomic Med. [Epub: Ahead of Print]
Wang, J., Y. Yin, L. Yang, J. Qin, Z. Wang, C. Qiu, Y. Gao, G. Lu, F. Gao, Z.J. Chen, X. Zhang, H. Liu, and Z. Liu. (2024). TMC7 deficiency causes acrosome biogenesis defects and male infertility in mice. Elife 13:.
Wang, L., Y. Iwasaki, K.K. Andra, K. Pandey, A.K. Menon, and P. Bütikofer. (2018). Scrambling of natural and fluorescently tagged phosphatidylinositol by reconstituted G protein-coupled receptor and TMEM16 scramblases. J. Biol. Chem. [Epub: Ahead of Print]
Wang, P., W. Zhao, J. Sun, T. Tao, X. Chen, Y.Y. Zheng, C.H. Zhang, Z. Chen, Y.Q. Gao, F. She, Y.Q. Li, L.S. Wei, P. Lu, C.P. Chen, J. Zhou, D.Q. Wang, L. Chen, X.H. Shi, L. Deng, R. ZhuGe, H.Q. Chen, and M.S. Zhu. (2017). Inflammatory mediators mediate airway smooth muscle contraction through a G protein-coupled receptor-transmembrane protein 16A-voltage-dependent Ca2+ channel axis and contribute to bronchial hyperresponsiveness in asthma. J Allergy Clin Immunol. [Epub: Ahead of Print]
Wang, P., Y. Li, L. Li, R. Zhong, and N. Shen. (2021). rs641738 Is Not Associated With the Risk of Hepatocellular Carcinoma or Persistent Hepatitis B Infection. Front Oncol 11: 639438.
Wang, Q., M.D. Leo, D. Narayanan, K.P. Kuruvilla, and J.H. Jaggar. (2016). Local coupling of TRPC6 to ANO1/TMEM16A channels in smooth muscle cells amplifies vasoconstriction in cerebral arteries. Am. J. Physiol. Cell Physiol. 310: C1001-1009.
Wang, X., G. Li, J. Liu, J. Liu, and X.Z. Xu. (2016). TMC-1 Mediates Alkaline Sensation in C. elegans through Nociceptive Neuron.s. Neuron. 91: 146-154.
Watanabe, R., T. Sakuragi, H. Noji, and S. Nagata. (2018). Single-molecule analysis of phospholipid scrambling by TMEM16F. Proc. Natl. Acad. Sci. USA 115: 3066-3071.
Watanabe, T., T. Kobunai, T. Akiyoshi, K. Matsuda, S. Ishihara, and K. Nozawa. (2014). Prediction of response to preoperative chemoradiotherapy in rectal cancer by using reverse transcriptase polymerase chain reaction analysis of four genes. Dis Colon Rectum 57: 23-31.
West, A.K. and E.R. Schneider. (2024). A novel suppressor of Piezo2 in rodent nociceptors. Trends Neurosci 47: 478-479.
Winkler M., Kuhner P., Russ U., Ortiz D., Bryan J. and Quast U. (2012). Role of the amino-terminal transmembrane domain of sulfonylurea receptor SUR2B for coupling to K(IR)6.2, ligand binding, and oligomerization. Naunyn Schmiedebergs Arch Pharmacol. 385(3):287-98.
Winpenny, J.P., L.L. Marsey, and D.W. Sexton. (2009). The CLCA gene family: putative therapeutic target for respiratory diseases. Inflamm Allergy Drug Targets 8: 146-160.
Wozniak, K.L., W.A. Phelps, M. Tembo, M.T. Lee, and A.E. Carlson. (2018). The TMEM16A channel mediates the fast polyspermy block in. J Gen Physiol. [Epub: Ahead of Print]
Wu, C.J., X. Li, C.L. Sommers, K. Kurima, S. Huh, G. Bugos, L. Dong, W. Li, A.J. Griffith, and L.E. Samelson. (2020). Expression of a TMC6-TMC8-CIB1 heterotrimeric complex in lymphocytes is regulated by each of the components. J. Biol. Chem. [Epub: Ahead of Print]
Wu, X., T. Shang, X. Lü, D. Luo, and D. Yang. (2024). A monomeric structure of human TMEM63A protein. Proteins 92: 750-756.
Wu, Z., N. Grillet, B. Zhao, C. Cunningham, S. Harkins-Perry, B. Coste, S. Ranade, N. Zebarjadi, M. Beurg, R. Fettiplace, A. Patapoutian, and U. Müller. (2016). Mechanosensory hair cells express two molecularly distinct mechanotransduction channels. Nat Neurosci. [Epub: Ahead of Print]
Xie, J., W. Liu, W. Lv, X. Han, Q. Kong, Y. Wu, X. Liu, Y. Han, C. Shi, and X. Jia. (2020). Transmembrane protein 16A/anoctamin 1 inhibitor T16A-A01 reversed monocrotaline-induced rat pulmonary arterial hypertension. Pulm Circ 10: 2045894020946670.
Xie, X., Y. Dang, D. Pan, Y. Sun, C. Zhou, J. He, and X. Gao. (2023). The enhancement and mechanism of the perception of saltiness by umami peptide from Ruditapes philippinarum and ham. Food Chem 405: 134886.
Xu, J., M. El Refaey, L. Xu, L. Zhao, Y. Gao, K. Floyd, T. Karaze, P.M. Janssen, and R. Han. (2015). Genetic disruption of Ano5 in mice does not recapitulate human ANO5-deficient muscular dystrophy. Skelet Muscle 5: 43.
Yamaguchi, S., M. Kamino, M. Hamamura, and K.I. Otsuguro. (2023). The cytosolic N-terminal region of heterologously-expressed transmembrane channel-like protein 1 (TMC1) can be cleaved in HEK293 cells. PLoS One 18: e0287249.
Yang, H., A. Kim, T. David, D. Palmer, T. Jin, J. Tien, F. Huang, T. Cheng, S.R. Coughlin, Y.N. Jan, and L.Y. Jan. (2012). TMEM16F forms a Ca2+-activated cation channel required for lipid scrambling in platelets during blood coagulation. Cell 151: 111-122.
Yang, T., W.A. Hendrickson, and H.M. Colecraft. (2014). Preassociated apocalmodulin mediates Ca2+-dependent sensitization of activation and inactivation of TMEM16A/16B Ca2+-gated Cl- channels. Proc. Natl. Acad. Sci. USA 111: 18213-18218.
Yang, X., C. Li, X. Liao, S. Liu, X. Li, X. Hou, K. Wang, H. Yang, L. Gao, and L. Zhu. (2023). Paclitaxel induces pyroptosis by inhibiting the volume‑sensitive chloride channel leucine‑rich repeat‑containing 8a in ovarian cancer cells. Oncol Rep 49:.
Yang, Y.D., H. Cho, J.Y. Koo, M.H. Tak, Y. Cho, W.S. Shim, S.P. Park, J. Lee, B. Lee, B.M. Kim, R. Raouf, Y.K. Shin, and U. Oh. (2008). TMEM16A confers receptor-activated calcium-dependent chloride conductance. Nature 455: 1210-1215.
Ye, M., M. Xie, J. Zhu, C. Wang, R. Zhou, and X. Li. (2020). LPS-Inducible lncRNA TMC3-AS1 Negatively Regulates the Expression of IL-10. Front Immunol 11: 1418.
Ye, Z., N. Galvanetto, L. Puppulin, S. Pifferi, H. Flechsig, M. Arndt, C.A.S. Triviño, M. Di Palma, S. Guo, H. Vogel, A. Menini, C.M. Franz, V. Torre, and A. Marchesi. (2024). Structural heterogeneity of the ion and lipid channel TMEM16F. Nat Commun 15: 110.
Yeh, W.H., O. Shubina-Oleinik, J.M. Levy, B. Pan, G.A. Newby, M. Wornow, R. Burt, J.C. Chen, J.R. Holt, and D.R. Liu. (2020). In vivo base editing restores sensory transduction and transiently improves auditory function in a mouse model of recessive deafness. Sci Transl Med 12:.
Yin, L., M. Zhang, R. Wu, X. Chen, F. Liu, and B. Xing. (2021). Genome-wide analysis of OSCA gene family members in Vigna radiata and their involvement in the osmotic response. BMC Plant Biol 21: 408.
Yu, X., Q. Zhao, X. Li, Y. Chen, Y. Tian, S. Liu, W. Xiong, and P. Huang. (2020). Deafness mutation D572N of TMC1 destabilizes TMC1 expression by disrupting LHFPL5 binding. Proc. Natl. Acad. Sci. USA 117: 29894-29903.
Yuan, L., Y. Tang, L. Yin, X. Lin, Z. Luo, S. Wang, J. Li, P. Liang, and B. Jiang. (2023). The role of Transmembrane Protein 16A (TMEM16A) in pulmonary hypertension. Cardiovasc Pathol 65: 107525. [Epub: Ahead of Print]
Yuan, X., Y. Zhu, D. Ruiz-Carrillo, and T. Kadowaki. (2022). Evolutionary history of metazoan TMEM16 family. Mol Phylogenet Evol 107595. [Epub: Ahead of Print]
Yue, X., J. Zhao, X. Li, Y. Fan, D. Duan, X. Zhang, W. Zou, Y. Sheng, T. Zhang, Q. Yang, J. Luo, S. Duan, R. Xiao, and L. Kang. (2018). TMC Proteins Modulate Egg Laying and Membrane Excitability through a Background Leak Conductance in C. elegans. Neuron. 97: 571-585.e5.
Yue, X., Y. Sheng, L. Kang, and R. Xiao. (2019). Distinct functions of TMC channels: a comparative overview. Cell Mol Life Sci. [Epub: Ahead of Print]
Zardadi, S., E. Razmara, G. Asgaritarghi, E. Jafarinia, F. Bitarafan, S. Rayat, N. Almadani, S. Morovvati, and M. Garshasbi. (2020). Novel homozygous variants in the TMC1 and CDH23 genes cause autosomal recessive nonsyndromic hearing loss. Mol Genet Genomic Med e1550. [Epub: Ahead of Print]
Zeng, J.W., B.Y. Chen, X.F. Lv, L. Sun, X.L. Zeng, H.Q. Zheng, Y.H. Du, G.L. Wang, M.M. Ma, and Y.Y. Guan. (2018). TMEM16A Participates in Hydrogen Peroxide-Induced Apoptosis by Facilitating Mitochondria-Dependent Pathway in Vascular Smooth Muscle Cells. Br J Pharmacol. [Epub: Ahead of Print]
Zeng, M., Z. Xie, J. Zhang, S. Li, Y. Wu, and X. Yan. (2022). Arctigenin Attenuates Vascular Inflammation Induced by High Salt through TMEM16A/ESM1/VCAM-1 Pathway. Biomedicines 10:.
Zhang Y., Wang X., Wang H., Jiao J., Li Y., Fan E., Zhang L. and Bachert C. (2015). TMEM16A-Mediated Mucin Secretion in IL-13-Induced Nasal Epithelial Cells From Chronic Rhinosinusitis Patients. Allergy Asthma Immunol Res. 7(4):367-75.
Zhang, G., L. Zhu, Y. Xue, Z. Zhao, H. Li, Z. Niu, X. Wang, P. Chen, J. Zhang, and X. Zhang. (2020). Benzophenanthridine alkaloids suppress lung adenocarcinoma by blocking TMEM16A Ca-activated Cl channels. Pflugers Arch 472: 1457-1467.
Zhang, L., Y. Huang, Y. Shi, H. Si, H. Luo, S. Chen, Z. Wang, H. He, and S. Liao. (2024). Synthesis, antifungal activity and action mechanism of novel citral amide derivatives against Rhizoctonia solani. Pest Manag Sci 80: 4482-4494.
Zhang, M., D. Wang, Y. Kang, J.X. Wu, F. Yao, C. Pan, Z. Yan, C. Song, and L. Chen. (2018). Structure of the mechanosensitive OSCA channels. Nat Struct Mol Biol 25: 850-858.
Zhang, W., S. Wang, X. Zhang, K. Liu, J. Song, X. Leng, R. Luo, and L. Ran. (2019). Transmembrane Channel-Like 5 (TMC5) promotes prostate cancer cell proliferation through cell cycle regulation. Biochimie 165: 115-122. [Epub: Ahead of Print]
Zhang, X., G. Zhang, Z. Zhao, R. Xiu, J. Jia, P. Chen, Y. Liu, Y. Wang, and J. Yi. (2021). Cepharanthine, a novel selective ANO1 inhibitor with potential for lung adenocarcinoma therapy. Biochim. Biophys. Acta. Mol. Cell Res 1868: 119132. [Epub: Ahead of Print]
Zhang, X., H. Li, H. Zhang, Y. Liu, L. Huo, Z. Jia, Y. Xue, X. Sun, and W. Zhang. (2017). Inhibition of transmembrane member 16A calcium-activated chloride channels by natural flavonoids contributes to flavonoid anticancer effects. Br J Pharmacol 174: 2334-2345.
Zhang, X., J. Shao, C. Wang, C. Liu, H. Hao, X. Li, Y. An, J. He, W. Zhao, Y. Zhao, Y. Kong, Z. Jia, S. Wan, Y. Yuan, H. Zhang, H. Zhang, and X. Du. (2024). TMC7 functions as a suppressor of Piezo2 in primary sensory neurons blunting peripheral mechanotransduction. Cell Rep 43: 114014.
Zhang, X.D., J.H. Lee, P. Lv, W.C. Chen, H.J. Kim, D. Wei, W. Wang, C.R. Sihn, K.J. Doyle, J.R. Rock, N. Chiamvimonvat, and E.N. Yamoah. (2015). Etiology of distinct membrane excitability in pre- and posthearing auditory neurons relies on activity of Cl- channel TMEM16A. Proc. Natl. Acad. Sci. USA 112: 2575-2580.
Zhang, Y., L. Ye, D.D. Duan, H. Yang, and T. Ma. (2022). TMEM16A Plays an Insignificant Role in Myocardium Remodeling but May Promote Angiogenesis of Heart During Pressure-overload. Front Physiol 13: 897619.
Zhao, J. and Q.Y. Gao. (2019). TMEM16F inhibition limits pain-associated behavior and improves motor function by promoting microglia M2 polarization in mice. Biochem. Biophys. Res. Commun. 517: 603-610.
Zhao, P., A. Torcaso, A. Mariano, L. Xu, S. Mohsin, L. Zhao, and R. Han. (2014). Anoctamin 6 Regulates C2C12 Myoblast Proliferation. PLoS One 9: e92749.
Zhao, Z., Y. Xue, G. Zhang, J. Jia, R. Xiu, Y. Jia, Y. Wang, X. Wang, H. Li, P. Chen, and X. Zhang. (2021). Identification of evodiamine and rutecarpine as novel TMEM16A inhibitors and their inhibitory effects on peristalsis in isolated Guinea-pig ileum. Eur J Pharmacol 908: 174340.
Zheng, W. and J.R. Holt. (2020). The Mechanosensory Transduction Machinery in Inner Ear Hair Cells. Annu Rev Biophys. [Epub: Ahead of Print]
Zheng, W., S. Rawson, Z. Shen, E. Tamilselvan, H.E. Smith, J. Halford, C. Shen, S.E. Murthy, M.H. Ulbrich, M. Sotomayor, T.M. Fu, and J.R. Holt. (2023). TMEM63 proteins function as monomeric high-threshold mechanosensitive ion channels. Neuron. [Epub: Ahead of Print]
Zhou, P., Q. Li, X. Li, and Y. Liu. (2025). A novel role of celecoxib in the inhibition of calcium-activated chloride channel ANO1. J Pharmacol Sci 158: 207-211.
Zhou, Z., X. Yu, B. Jiang, W. Feng, Y. Tian, Z. Liu, J. Wang, and P. Huang. (2021). Alternative Splicing of Three Genes Encoding Mechanotransduction-Complex Proteins in Auditory Hair Cells. eNeuro 8:.
Zhu, S., Z. Chen, H. Wang, and B.M. McDermott, Jr. (2020). Tmc Reliance Is Biased by the Hair Cell Subtype and Position Within the Ear. Front Cell Dev Biol 8: 570486.